Rpl27: innate immunity interactions
Curated in InnateDB. Organism: Mus musculus.

Eed physically associates with Rpl27 (physical association). coimmunoprecipitation, stem cell, embryo, PMID 24457600